# NtrC regulon

Organism: Verminephrobacter eiseniae EF01-2
Source: RegPrecise 3
Regulator type: Transcription factor
Regulation mode: activator (repressor)
Size: 7 genes in 2 operons
Method: comparative genomics reconstruction; positions are relative to the first gene's start codon

Regulated operons:
Operon CHP02001-glnK-amtB
  Site: CTCCCCGAATGGGTGCG at -202 (score 4.4)
  CHP02001 (Veis_3315): Conserved hypothetical protein CHP02001
  glnK (Veis_3314): Nitrogen regulatory protein P-II
  amtB (Veis_3313): Ammonium transporter
Operon glnA-ntrZ-ntrB-ntrC
  Sites: TGCACGCATTTGGCGCA at -219 (score 5.1); GGCCCCGAATTGGTGCG at -196 (score 4.9)
  glnA (Veis_3154): Glutamine synthetase type I (EC 6.3.1.2)
  ntrZ (Veis_3153): Conserved hypothetical signal peptide protein
  ntrB (Veis_3152): putative nitrogen regulation protein NR(II)
  ntrC (Veis_3151): Nitrogen regulation protein NR(I), Fis family

Biological process: Nitrogen assimilation
Effector: Phosphorylated NtrB, signal histidine kinase
Regulator family: Fis
Regulator locus tag: Veis_3151
Regulog: NtrC - Comamonadaceae
